Curated chemical-gene interactions, Comparative Toxicogenomics Database
Organism: Homo sapiens

The compound results in decreased expression of protein:
- CASP3 (PMID 25416439)
- LAT2 (PMID 23001822)

The compound results in decreased phosphorylation of protein:
- AKT1 (PMID 31445927)

The compound results in increased expression of protein modified form:
- CASP8 (PMID 32587277)

The compound affects the susceptibility to protein:
- FAS (PMID 31445927)

The compound results in increased cleavage of protein:
- PARP1 (PMID 32587277)

The compound results in increased susceptibility to protein:
- TNF (PMID 31445927)

Interactions in context:
- [the compound co-treated with Butyrates] results in increased secretion of AIFM1 protein (PMID 15781658)
- [the compound co-treated with trichostatin A] results in increased secretion of AIFM1 protein (PMID 15781658)
- [the compound co-treated with Vorinostat] results in increased secretion of AIFM1 protein (PMID 15781658)
- AKT1 protein modified form results in decreased activity of [the compound co-treated with Butyrates] (PMID 15781658)
- AKT1 protein modified form results in decreased activity of [the compound co-treated with trichostatin A] (PMID 15781658)
- AKT1 protein modified form results in decreased activity of [the compound co-treated with Vorinostat] (PMID 15781658)
- [the compound co-treated with Butyrates] results in decreased activity of AKT1 protein (PMID 15781658)
- [the compound co-treated with trichostatin A] results in decreased activity of AKT1 protein (PMID 15781658)
- [the compound co-treated with Vorinostat] results in decreased activity of AKT1 protein (PMID 15781658)
- the compound inhibits the reaction [cyadox results in increased phosphorylation of AKT1 protein] (PMID 30265530)
- [the compound co-treated with Butyrates] results in decreased expression of BAK1 protein (PMID 15781658)
- [the compound co-treated with trichostatin A] results in decreased expression of BAK1 protein (PMID 15781658)
- [the compound co-treated with Vorinostat] results in decreased expression of BAK1 protein (PMID 15781658)
- [the compound co-treated with Butyrates] results in increased activity of BAX protein (PMID 15781658)
- [the compound co-treated with trichostatin A] results in increased activity of BAX protein (PMID 15781658)
- [the compound co-treated with Vorinostat] results in increased activity of BAX protein (PMID 15781658)
- [the compound co-treated with Butyrates] results in increased activity of CASP3 protein (PMID 15781658)
- [the compound co-treated with trichostatin A] results in increased activity of CASP3 protein (PMID 15781658)
- [the compound co-treated with Vorinostat] results in increased activity of CASP3 protein (PMID 15781658)
- benzyloxycarbonylvalyl-alanyl-aspartyl fluoromethyl ketone inhibits the reaction [the compound results in increased expression of CASP8 protein modified form] (PMID 32587277)
- LAT2 protein inhibits the reaction [the compound results in increased expression of CASP8 protein modified form] (PMID 32587277)
- [the compound co-treated with Butyrates] results in increased activity of CASP8 protein (PMID 15781658)
- [the compound co-treated with trichostatin A] results in increased activity of CASP8 protein (PMID 15781658)
- [the compound co-treated with Vorinostat] results in increased activity of CASP8 protein (PMID 15781658)
- the compound inhibits the reaction [Mitomycin results in increased expression of CDKN1A protein] (PMID 34624459)
- [the compound co-treated with Butyrates] affects the localization of CYCS protein (PMID 15781658)
- [the compound co-treated with trichostatin A] affects the localization of CYCS protein (PMID 15781658)
- [the compound co-treated with Vorinostat] affects the localization of CYCS protein (PMID 15781658)
- the compound inhibits the reaction [cyadox results in increased expression of EGF] (PMID 30265530)
- the compound inhibits the reaction [Hydrogen Peroxide results in increased expression of EGF] (PMID 30265530)
- [the compound co-treated with cyadox] results in increased expression of FOXO1 mRNA (PMID 30265530)
- [the compound co-treated with Hydrogen Peroxide] results in increased expression of FOXO1 mRNA (PMID 30265530)
- the compound inhibits the reaction [Mitomycin results in increased activity of GLB1 protein] (PMID 34624459)
- ixazomib inhibits the reaction [the compound results in decreased expression of LAT2 protein] (PMID 23001822)
- LAT2 protein inhibits the reaction [the compound results in increased cleavage of PARP1 protein] (PMID 32587277)
- LAT2 protein results in decreased susceptibility to the compound (PMID 23001822)
- MAP2K1 protein mutant form results in decreased activity of [the compound co-treated with Butyrates] (PMID 15781658)
- MAP2K1 protein mutant form results in decreased activity of [the compound co-treated with trichostatin A] (PMID 15781658)
- MAP2K1 protein mutant form results in decreased activity of [the compound co-treated with Vorinostat] (PMID 15781658)
- [the compound co-treated with Butyrates] results in decreased activity of MAPK1 protein (PMID 15781658)
- [the compound co-treated with trichostatin A] results in decreased activity of MAPK1 protein (PMID 15781658)
- [the compound co-treated with Vorinostat] results in decreased activity of MAPK1 protein (PMID 15781658)
- [the compound co-treated with Butyrates] results in decreased activity of MAPK3 protein (PMID 15781658)
- [the compound co-treated with trichostatin A] results in decreased activity of MAPK3 protein (PMID 15781658)
- [the compound co-treated with Vorinostat] results in decreased activity of MAPK3 protein (PMID 15781658)
- [the compound co-treated with Butyrates] results in increased activity of MAPK8 protein (PMID 15781658)
- [the compound co-treated with trichostatin A] results in increased activity of MAPK8 protein (PMID 15781658)
- [the compound co-treated with Vorinostat] results in increased activity of MAPK8 protein (PMID 15781658)
- benzyloxycarbonylvalyl-alanyl-aspartyl fluoromethyl ketone inhibits the reaction [the compound results in increased cleavage of PARP1 protein] (PMID 32587277)
- the compound inhibits the reaction [cyadox results in increased expression of TP53 mRNA] (PMID 30265530)
- the compound inhibits the reaction [cyadox results in increased expression of TP53 protein] (PMID 30265530)
- the compound inhibits the reaction [Hydrogen Peroxide results in increased expression of TP53 mRNA] (PMID 30265530)

Effects on cell and tissue processes:
- the compound inhibits the reaction [Sorafenib results in increased activation of protein kinase B activity], in Hepatocytes, Cell Line, Tumor (PMID 25416439)
- the compound results in decreased activation of protein kinase B activity, in Hepatocytes, Cell Line, Tumor (PMID 25416439)
- the compound results in increased cell death, in Epithelium, Cell Line (PMID 28960945)
- the compound inhibits the reaction [fascaplysine analog results in decreased cell population proliferation], in Breast, Cell Line, Tumor (PMID 28756150)
- the compound results in increased cell population proliferation, in Breast, Cell Line, Tumor (PMID 28756150)
- [the compound affects the susceptibility to FAS protein] which affects cellular metabolic process, in Hep G2 Cells (PMID 31445927)
- the compound results in decreased cellular metabolic process, in Epithelium, Cell Line, Tumor (PMID 28960945)
- [the compound results in increased susceptibility to TNF protein] which results in decreased cellular metabolic process, in Hep G2 Cells (PMID 31445927)
- the compound promotes the reaction [Sorafenib results in decreased positive regulation of cell population proliferation], in Hepatocytes, Cell Line, Tumor (PMID 25416439)
- the compound results in decreased positive regulation of cell population proliferation, in Hepatocytes, Cell Line, Tumor (PMID 25416439)
- the compound inhibits the reaction [isobavachalcone results in decreased vacuole organization], in U937 Cells, Cytoplasm (PMID 30890322)

Compound: perifosine (MeSH C105905)
